Reaction: UDP + Glycogen = UDP-alpha-D-glucose + glycogen(n-1)
Not balanced or not checked.
Compounds:
- UDP (MNXM1102128; chebi:58223), C9H11N2O12P2, charge -3, SMILES O=C1C=CN([C@@H]2O[C@H](COP(=O)([O-])OP(=O)([O-])[O-])[C@@H](O)[C@H]2O)C(=O)N1
- Glycogen (MNXM738131; keggC:C00182), C24H42O21, charge 0, SMILES OC[C@H]1O[C@H](OC[C@H]2O[C@H](O[C@H]3[C@H](O)[C@@H](O)[C@@H](O)O[C@@H]3CO)[C@H](O)[C@@H](O)[C@@H]2O[C@H]2O[C@H](CO)[C@@H](O)[C@H](O)[C@H]2O)[C@H](O)[C@@H](O)[C@@H]1O
- UDP-alpha-D-glucose (MNXM1364019; chebi:58885), C15H22N2O17P2, charge -2, SMILES O=C1C=CN([C@@H]2O[C@H](COP(=O)([O-])OP(=O)([O-])O[C@H]3O[C@H](CO)[C@@H](O)[C@H](O)[C@H]3O)[C@@H](O)[C@H]2O)C(=O)N1
- glycogen(n-1) (MNXM6281; seedM:cpd15302)

The same reaction in each source database:
- ModelSEED: UDP-glucose + glycogen(n-1) = UDP + Glycogen

Names: glycogen synthase (UDPGlc); GLCS2

Source identifiers: ModelSEED rxn09398
MetaNetX MNXR144630
